One subsystem of papla-GEM, a genome-scale metabolic model of Papiliotrema laurentii: 93 reactions and 84 genes.

1. 6-phosphogluconolactonase, EC 3.1.1.31
   6-O-phosphono-D-glucono-1,5-lactone + H2O -> 6-phospho-D-gluconate + H+  (cytoplasm)
   Genes: PAPLA_00199 or PAPLA_03078

2. phosphogluconate dehydrogenase, EC 1.1.1.44
   6-phospho-D-gluconate + NADP(+) -> CO2 + D-ribulose 5-phosphate + NADPH  (cytoplasm)
   Genes: PAPLA_02151

3. ribose-5-phosphate isomerase, EC 5.3.1.6
   D-ribulose 5-phosphate <-> ribose-5-phosphate  (cytoplasm)
   Genes: PAPLA_02672

4. phosphoribosylpyrophosphate synthetase, EC 2.7.6.1
   ATP + ribose-5-phosphate -> AMP + H+ + PRPP  (cytoplasm)
   Genes: PAPLA_00298 or PAPLA_00871

5. transketolase 1, EC 2.2.1.1
   D-xylulose 5-phosphate + ribose-5-phosphate <-> glyceraldehyde 3-phosphate + sedoheptulose 7-phosphate  (cytoplasm)
   Genes: PAPLA_01204 or PAPLA_02392 or PAPLA_05246

6. fructose-bisphosphate aldolase, EC 4.1.2.13
   D-fructose 1,6-bisphosphate <-> dihydroxyacetone phosphate + glyceraldehyde 3-phosphate  (cytoplasm)
   Genes: PAPLA_03603

7. D-fructose 1-phosphate D-glyceraldehyde-3-phosphate-lyase, EC 4.1.2.13
   D-fructose 1-phosphate <-> D-glyceraldehyde + dihydroxyacetone phosphate  (cytoplasm)
   Genes: PAPLA_03603

8. sedoheptulose 1,7-bisphosphate D-glyceraldehyde-3-phosphate-lyase, EC 4.1.2.13
   sedoheptulose 1,7-bisphosphate <-> D-erythrose 4-phosphate + dihydroxyacetone phosphate  (cytoplasm)
   Genes: PAPLA_03603

9. transaldolase, EC 2.2.1.2
   glyceraldehyde 3-phosphate + sedoheptulose 7-phosphate <-> D-erythrose 4-phosphate + D-fructose 6-phosphate  (cytoplasm)
   Genes: PAPLA_02567

10. transketolase 2, EC 2.2.1.1
   D-erythrose 4-phosphate + D-xylulose 5-phosphate <-> D-fructose 6-phosphate + glyceraldehyde 3-phosphate  (cytoplasm)
   Genes: PAPLA_01204 or PAPLA_02392 or PAPLA_05246

11. glucose-6-phosphate isomerase, EC 5.3.1.9
   D-glucose 6-phosphate <-> D-fructose 6-phosphate  (cytoplasm)
   Genes: PAPLA_03864

12. phosphofructokinase, EC 2.7.1.11
   ATP + D-fructose 6-phosphate -> ADP + D-fructose 1,6-bisphosphate + H+  (cytoplasm)
   Genes: PAPLA_01164

13. fructose-bisphosphatase, EC 3.1.3.11
   D-fructose 1,6-bisphosphate + H2O -> D-fructose 6-phosphate + phosphate  (cytoplasm)
   Genes: PAPLA_04632

14. glyceraldehyde-3-phosphate dehydrogenase, EC 1.2.1.12
   glyceraldehyde 3-phosphate + NAD + phosphate <-> 1,3-bisphospho-D-glycerate + H+ + NADH  (cytoplasm)
   Genes: PAPLA_01396

15. diphosphoglyceromutase, EC 5.4.2.11
   1,3-bisphospho-D-glycerate <-> 2,3-bisphospho-D-glyceric acid + H+  (cytoplasm)

16. phosphoglycerate kinase, EC 2.7.2.3
   1,3-bisphospho-D-glycerate + ADP <-> 3-phosphonato-D-glycerate(3-) + ATP  (cytoplasm)

17. phosphoglycerate dehydrogenase, EC 1.1.1.399, 1.1.1.95
   3-phosphonato-D-glycerate(3-) + NAD -> 3-phospho-hydroxypyruvate + H+ + NADH  (cytoplasm)
   Genes: PAPLA_05404

18. phosphoserine transaminase, EC 2.6.1.52
   3-phospho-hydroxypyruvate + L-glutamate -> 2-oxoglutarate + 3-phospho-serine  (cytoplasm)
   Genes: PAPLA_00686

19. aspartate transaminase, EC 2.6.1.1
   2-oxoglutarate + L-aspartate <-> L-glutamate + oxaloacetate  (cytoplasm)
   Genes: PAPLA_05474 or PAPLA_05606

20. malate dehydrogenase, cytoplasmic, EC 1.1.1.37
   (S)-malate + NAD <-> H+ + NADH + oxaloacetate  (cytoplasm)
   Genes: PAPLA_04948 or PAPLA_04982

21. phosphoenolpyruvate carboxykinase, EC 4.1.1.49
   ATP + oxaloacetate -> ADP + CO2 + phosphoenolpyruvate  (cytoplasm)
   Genes: PAPLA_06248

22. pyruvate kinase, EC 2.7.1.40
   ADP + H+ + phosphoenolpyruvate -> ATP + pyruvate  (cytoplasm)
   Genes: PAPLA_05564

23. pyruvate carboxylase, EC 6.4.1.1
   ATP + bicarbonate + pyruvate -> ADP + H+ + oxaloacetate + phosphate  (cytoplasm)
   Genes: PAPLA_04166 or PAPLA_05598 or PAPLA_05918

24. enolase, EC 4.2.1.11
   2-phospho-D-glyceric acid <-> H2O + phosphoenolpyruvate  (cytoplasm)

25. L-erythro-4-hydroxyglutamate:2-oxoglutarate aminotransferase, EC 2.6.1.1
   2-oxoglutarate + erythro-4-hydroxy-L-glutamic acid -> 4-hydroxy-2-oxoglutarate + L-glutamate  (cytoplasm)
   Genes: PAPLA_05474 or PAPLA_05606

26. phosphoserine phosphatase (L-serine), EC 3.1.3.3
   3-phospho-serine + H2O -> L-serine + phosphate  (cytoplasm)
   Genes: PAPLA_01471

27. glycine hydroxymethyltransferase, EC 2.1.2.1
   L-serine + THF <-> 5,10-methylenetetrahydrofolate + H2O + L-glycine  (cytoplasm)
   Genes: PAPLA_01106

28. 5,10-methylenetetrahydrofolate reductase (NADPH), EC 1.5.1.20
   5,10-methylenetetrahydrofolate + 2 H+ + NADPH -> 5-methyltetrahydrofolate + NADP(+)  (cytoplasm)
   Genes: PAPLA_04325 or PAPLA_05344

29. isocitrate dehydrogenase (NADP), EC 1.1.1.42
   isocitrate + NADP(+) -> 2-oxoglutarate + CO2 + NADPH  (cytoplasm)
   Genes: PAPLA_03860

30. L-serine deaminase, EC 4.3.1.17, 4.3.1.19
   L-serine -> ammonium + pyruvate  (cytoplasm)
   Genes: PAPLA_00968

31. phosphoglycerate mutase, EC 5.4.2.11
   3-phosphonato-D-glycerate(3-) <-> 2-phospho-D-glyceric acid  (cytoplasm)
   Genes: PAPLA_02614

32. triose-phosphate isomerase, EC 5.3.1.1
   dihydroxyacetone phosphate <-> glyceraldehyde 3-phosphate  (cytoplasm)
   Genes: PAPLA_00094

33. phosphofructokinase (s7p), EC 2.7.1.11
   ATP + sedoheptulose 7-phosphate -> ADP + H+ + sedoheptulose 1,7-bisphosphate  (cytoplasm)
   Genes: PAPLA_01164

34. sedoheptulose bisphosphatase, EC 3.1.3.37
   sedoheptulose 1,7-bisphosphate -> phosphate + sedoheptulose 7-phosphate  (cytoplasm)
   Genes: PAPLA_05868

35. ribulose 5-phosphate 3-epimerase, EC 5.1.3.1
   D-ribulose 5-phosphate <-> D-xylulose 5-phosphate  (cytoplasm)

36. acetyl-CoA synthetase, EC 6.2.1.1
   acetate + ATP + CoA -> acetyl-CoA + AMP + diphosphate  (mitochondrion)
   Genes: PAPLA_05332

37. acetyl-CoA C-acetyltransferase, EC 2.3.1.9
   2 acetyl-CoA -> acetoacetyl-CoA + CoA  (mitochondrion)
   Genes: PAPLA_00899 or PAPLA_01492 or PAPLA_01644

38. citrate synthase, EC 2.3.3.1
   acetyl-CoA + H2O + oxaloacetate -> citrate + CoA + H+  (mitochondrion)
   Genes: PAPLA_04605

39. citrate to cis-aconitate(3-), EC 4.2.1.3
   citrate <-> cis-aconitate + H2O  (mitochondrion)
   Genes: PAPLA_03150 or PAPLA_05623

40. cis-aconitate(3-) to isocitrate, EC 4.2.1.3
   cis-aconitate + H2O <-> isocitrate  (mitochondrion)
   Genes: PAPLA_03150 or PAPLA_05623

41. isocitrate dehydrogenase (NAD+), EC 1.1.1.41
   isocitrate + NAD -> 2-oxoglutarate + CO2 + NADH  (mitochondrion)
   Genes: PAPLA_01285 or PAPLA_01506 or PAPLA_03179

42. L-alanine transaminase, EC 2.6.1.2
   2-oxoglutarate + L-alanine <-> L-glutamate + pyruvate  (mitochondrion)
   Genes: PAPLA_00451

43. aspartate transaminase, EC 2.6.1.1
   L-glutamate + oxaloacetate -> 2-oxoglutarate + L-aspartate  (mitochondrion)
   Genes: PAPLA_05055 or PAPLA_05474 or PAPLA_05606

44. L-erythro-4-hydroxyglutamate:2-oxoglutarate aminotransferase, EC 2.6.1.1
   2-oxoglutarate + erythro-4-hydroxy-L-glutamic acid -> 4-hydroxy-2-oxoglutarate + L-glutamate  (mitochondrion)
   Genes: PAPLA_05055 or PAPLA_05474 or PAPLA_05606

45. oxoglutarate dehydrogenase (lipoamide), EC 1.2.4.2, 1.8.1.4, 2.3.1.61
   2-oxoglutarate + H+ + lipoamide -> CO2 + S(8)-succinyldihydrolipoamide  (mitochondrion)
   Genes: (PAPLA_03685 and PAPLA_02484 and PAPLA_01932) or PAPLA_03721

46. oxoglutarate dehydrogenase (dihydrolipoamide S-succinyltransferase), EC 1.2.4.2, 1.8.1.4, 2.3.1.61
   CoA + S(8)-succinyldihydrolipoamide -> dihydrolipoamide + succinyl-CoA  (mitochondrion)
   Genes: (PAPLA_03685 and PAPLA_02484 and PAPLA_01932) or PAPLA_03721

47. glycine-cleavage complex (lipoamide), EC 1.2.4.2, 1.4.4.2, 1.8.1.4, 2.1.2.10, 2.3.1.61
   dihydrolipoamide + NAD -> H+ + lipoamide + NADH  (mitochondrion)
   Genes: (PAPLA_03685 and PAPLA_02484 and PAPLA_01932) or PAPLA_03721 or (PAPLA_03685 and PAPLA_02484 and PAPLA_01932) or PAPLA_03721 or PAPLA_01932 or PAPLA_03721

48. succinate-CoA ligase (ADP-forming), EC 6.2.1.5
   ADP + phosphate + succinyl-CoA -> ATP + CoA + succinate  (mitochondrion)
   Genes: PAPLA_05311 and PAPLA_00410

49. succinate dehydrogenase (ubiquinone-6), EC 1.3.5.1
   succinate + ubiquinone-6 <-> fumarate + ubiquinol-6  (mitochondrion)
   Genes: PAPLA_03645 and PAPLA_01100 and PAPLA_04500 and PAPLA_04984

50. fumarase, EC 4.2.1.2
   fumarate + H2O <-> (S)-malate  (mitochondrion)
   Genes: PAPLA_00459

51. malate dehydrogenase, EC 1.1.1.37
   (S)-malate + NAD <-> H+ + NADH + oxaloacetate  (mitochondrion)
   Genes: PAPLA_04948 or PAPLA_04982

52. 2-methylcitrate synthase, EC 2.3.3.1
   H2O + oxaloacetate + propionyl-CoA -> 2-methylcitrate + CoA + H+  (mitochondrion)
   Genes: PAPLA_04605

53. malic enzyme (NAD), EC 1.1.1.38
   (S)-malate + NAD -> CO2 + NADH + pyruvate  (mitochondrion)
   Genes: PAPLA_02854 or PAPLA_03244 or PAPLA_05699 or PAPLA_06238

54. pyruvate dehydrogenase, EC 1.2.4.1, 1.8.1.4, 2.3.1.12
   CoA + NAD + pyruvate -> acetyl-CoA + CO2 + NADH  (mitochondrion)
   Genes: PAPLA_04542 or (PAPLA_04816 and PAPLA_02580 and PAPLA_02484 and PAPLA_00369 and PAPLA_00369) or PAPLA_02883

55. malic enzyme (NADP), EC 1.1.1.38
   (S)-malate + NADP(+) -> CO2 + NADPH + pyruvate  (mitochondrion)
   Genes: PAPLA_02854 or PAPLA_03244 or PAPLA_05699 or PAPLA_06238

56. isocitrate dehydrogenase, EC 1.1.1.42
   isocitrate + NADP(+) -> 2-oxoglutarate + CO2 + NADPH  (mitochondrion)
   Genes: PAPLA_03860

57. acetyl-CoA synthetase nuclear, EC 6.2.1.1
   acetate + ATP + CoA -> acetyl-CoA + AMP + diphosphate  (nucleus)
   Genes: PAPLA_05332

58. aldehyde dehydrogenase (2-methylbutanol, NAD), EC 1.1.1.-, 1.1.1.1, 1.1.1.284
   2-methylbutanal + H+ + NADH -> 2-methylbutanol + NAD  (cytoplasm)
   Genes: PAPLA_02635 or PAPLA_04110

59. aldehyde dehydrogenase (2-phenylethanol, NAD), EC 1.1.1.-, 1.1.1.1, 1.1.1.284
   H+ + NADH + phenylacetaldehyde -> 2-phenylethanol + NAD  (cytoplasm)
   Genes: PAPLA_02635 or PAPLA_04110

60. aldehyde dehydrogenase (isoamyl alcohol, NAD), EC 1.1.1.-, 1.1.1.1, 1.1.1.284
   3-methylbutanal + H+ + NADH -> isoamylol + NAD  (cytoplasm)
   Genes: PAPLA_02635 or PAPLA_04110

61. aldehyde dehydrogenase (isobutyl alcohol, NAD), EC 1.1.1.-, 1.1.1.1, 1.1.1.284
   H+ + isobutyraldehyde + NADH -> isobutanol + NAD  (cytoplasm)
   Genes: PAPLA_02635 or PAPLA_04110

62. aldehyde dehydrogenase (tryptophol, NAD), EC 1.1.1.-, 1.1.1.1, 1.1.1.284
   H+ + indol-3-ylacetaldehyde + NADH -> NAD + tryptophol  (cytoplasm)
   Genes: PAPLA_02635 or PAPLA_04110

63. catalase, EC 1.11.1.6
   2 hydrogen peroxide -> 2 H2O + oxygen  (cytoplasm)
   Genes: PAPLA_01929 or PAPLA_03509

64. catalase, EC 1.11.1.6
   2 hydrogen peroxide -> 2 H2O + oxygen  (peroxisome)
   Genes: PAPLA_01929 or PAPLA_03509 or PAPLA_04772

65. citrate to cis-aconitate(3-), cytoplasmic, EC 4.2.1.3
   citrate <-> cis-aconitate + H2O  (cytoplasm)
   Genes: PAPLA_03150 or PAPLA_05623

66. cis-aconitate(3-) to isocitrate, EC 4.2.1.3
   cis-aconitate + H2O <-> isocitrate  (cytoplasm)
   Genes: PAPLA_03150 or PAPLA_05623

67. isocitrate lyase, EC 4.1.3.1, 4.1.3.30
   isocitrate -> glyoxylate + succinate  (cytoplasm)
   Genes: PAPLA_01703

68. alanine glyoxylate aminotransferase, EC 2.6.1.44
   glyoxylate + L-alanine -> L-glycine + pyruvate  (cytoplasm)
   Genes: PAPLA_04226

69. cysteine synthase, EC 2.5.1.47, 2.5.1.49
   hydrogen sulfide + O-acetyl-L-serine -> acetate + H+ + L-cysteine  (cytoplasm)
   Genes: PAPLA_05226

70. acetyl-CoA synthetase, EC 6.2.1.1
   acetate + ATP + CoA -> acetyl-CoA + AMP + diphosphate  (cytoplasm)
   Genes: PAPLA_05332

71. acetyl-CoA C-acetyltransferase, EC 2.3.1.9
   2 acetyl-CoA -> acetoacetyl-CoA + CoA  (cytoplasm)
   Genes: PAPLA_00899 or PAPLA_01492 or PAPLA_01644

72. dihydroxyacetone kinase, EC 2.7.1.28, 2.7.1.29
   ATP + glycerone -> ADP + dihydroxyacetone phosphate + H+  (cytoplasm)
   Genes: PAPLA_04441

73. fumarase, cytoplasmic, EC 4.2.1.2
   fumarate + H2O <-> (S)-malate  (cytoplasm)
   Genes: PAPLA_00459

74. glycine hydroxymethyltransferase, EC 2.1.2.1
   L-serine + THF <-> 5,10-methylenetetrahydrofolate + H2O + L-glycine  (mitochondrion)
   Genes: PAPLA_01106

75. hexokinase (D-fructose:ATP), EC 2.7.1.1
   ATP + D-fructose -> ADP + D-fructose 6-phosphate + H+  (cytoplasm)
   Genes: PAPLA_01860 or PAPLA_03777

76. hexokinase (D-glucose:ATP), EC 2.7.1.1, 2.7.1.2
   ATP + D-glucose -> ADP + D-glucose 6-phosphate + H+  (cytoplasm)
   Genes: PAPLA_01860 or PAPLA_03777

77. hexokinase (D-mannose:ATP), EC 2.7.1.1
   ATP + D-mannose -> ADP + D-mannose 6-phosphate + H+  (cytoplasm)
   Genes: PAPLA_01860 or PAPLA_03777

78. isocitrate dehydrogenase (NADP+), peroxisomal, EC 1.1.1.42
   isocitrate + NADP(+) -> 2-oxoglutarate + CO2 + NADPH  (peroxisome)
   Genes: PAPLA_03860

79. aspartate transaminase, EC 2.6.1.1
   2-oxoglutarate + L-aspartate <-> L-glutamate + oxaloacetate  (peroxisome)
   Genes: PAPLA_05474 or PAPLA_05606

80. tyrosine transaminase, EC 2.6.1.1
   3-(4-hydroxyphenyl)pyruvate + L-glutamate -> 2-oxoglutarate + L-tyrosine  (peroxisome)
   Genes: PAPLA_05474 or PAPLA_05606

81. L-erythro-4-hydroxyglutamate:2-oxoglutarate aminotransferase, EC 2.6.1.1
   2-oxoglutarate + erythro-4-hydroxy-L-glutamic acid -> 4-hydroxy-2-oxoglutarate + L-glutamate  (peroxisome)
   Genes: PAPLA_05474 or PAPLA_05606

82. malate dehydrogenase, peroxisomal, EC 1.1.1.37
   (S)-malate + NAD <-> H+ + NADH + oxaloacetate  (peroxisome)
   Genes: PAPLA_04948 or PAPLA_04982

83. itaconate-CoA ligase (ADP-forming), EC 6.2.1.5
   ATP + CoA + itaconate <-> ADP + itaconyl-CoA + phosphate  (mitochondrion)
   Genes: PAPLA_05311 and PAPLA_00410

84. L-threonine deaminase, EC 4.3.1.17, 4.3.1.19
   L-threonine -> 2-oxobutanoate + ammonium  (cytoplasm)
   Genes: PAPLA_00968

85. L-threonine deaminase, EC 4.3.1.19
   L-threonine -> 2-oxobutanoate + ammonium  (mitochondrion)
   Genes: PAPLA_02126

86. methylisocitrate lyase, EC 4.1.3.30
   (2S,3R)-3-hydroxybutane-1,2,3-tricarboxylic acid -> pyruvate + succinate  (mitochondrion)
   Genes: PAPLA_01703

87. O-acetylhomoserine (thiol)-lyase, EC 2.5.1.47, 2.5.1.49
   methanethiol + O-acetyl-L-homoserine -> acetate + H+ + L-methionine  (cytoplasm)
   Genes: PAPLA_05226

88. O-acetylhomoserine (thiol)-lyase, EC 2.5.1.47, 2.5.1.49
   hydrogen sulfide + O-acetyl-L-homoserine -> acetate + H+ + L-homocysteine  (cytoplasm)
   Genes: PAPLA_05226

89. malate synthase, EC 2.3.3.9
   acetyl-CoA + glyoxylate + H2O -> (S)-malate + CoA + H+  (peroxisome)

90. tetrahydrofolate aminomethyltransferase, EC 1.4.4.2, 1.8.1.4, 2.1.2.10
   5,10-methenyl-THF + H2O -> 5-formyltetrahydrofolic acid + H+  (mitochondrion)
   Genes: PAPLA_06127 and PAPLA_02484 and PAPLA_00539

91. formaldehyde dehydrogenase, EC 1.1.1.-, 1.1.1.1, 1.1.1.284
   formaldehyde + glutathione + NAD -> H+ + NADH + S-formylglutathione  (cytoplasm)
   Genes: PAPLA_04110

92. S-formylglutathione hydralase, EC 3.1.2.12
   H2O + S-formylglutathione <-> formate + glutathione + H+  (cytoplasm)
   Genes: PAPLA_03021

93. formate dehydrogenase, EC 1.2.1.2
   formate + NAD -> CO2 + NADH  (cytoplasm)
   Genes: PAPLA_02740 or PAPLA_05404 or PAPLA_05849

Subsystem: Carbon metabolism